MNXR95734: Aldehyde dehydrogenase undecanal NAD

Reaction: NADH + undecanoate + 2 H(+) = undecanal + NAD(+) + H2O
Mass and charge balanced.
EC numbers: 1.2.1.19 (aminobutyraldehyde dehydrogenase)

The same reaction in each source database:
- BiGG ALDD11 (Aldehyde dehydrogenase undecanal NAD): 2 H+ + Nicotinamide adenine dinucleotide - reduced + Undecanoate C11H21O2 = H2O H2O + Nicotinamide adenine dinucleotide + Undecanal C11H22O
- SABIO-RK 11138: NAD+ + H2O + Undecanal = NADH + H+ + Undecanoate
- ModelSEED rxn09957 (aldehyde dehydrogenase (undecanal, NAD); ALDD11): H2O + NAD + undecanal = NADH + 2 H+ + undecanoate
